# HAVCR1 (hepatitis A virus cellular receptor 1)

Organism: Homo sapiens
Source: PhosphoSitePlus regulatory sites

Modified sites with a known effect (1):
- Y355 phosphorylation: VQAEDNIyIENSLYA | function: receptor internalization, altered; intracellular localization | note: receptor surface of 350A mutant, 350A mutant enhanced HCV infection | PMID 29321304

Protein type: Membrane protein, integral
UniProt: Q96D42
